Regulon: SczA regulon
Species: Streptococcus sanguinis SK36
Database: RegPrecise 3
Biological process: Zinc resistance
Effector: Zinc ion, (Zn2+)
Regulator family: TetR
Regulator locus tag: SSA_2322
Regulog: SczA - Streptococcaceae
Regulator type: Transcription factor
Regulation mode: repressor
Size: 2 genes in 2 operons
Method: comparative genomics reconstruction; positions are relative to the first gene's start codon

Regulated operons:
- sczA. Sites: TAATCAAAACGGAACA at -128 (score 4.3); TGTTCAGTTTTCTTCA at -109 (score 4.3). Genes: sczA (SSA_2322): Zinc stress response transcriptional regulator SczA, TetR family.
- czcD. Sites: TGAAGAAAACTGAACA at -75 (score 4.3); TGTTCCGTTTTGATTA at -56 (score 4.3). Genes: czcD (SSA_2321): Cobalt-zinc-cadmium resistance protein CzcD.
